Organism: Aspergillus oryzae (strain ATCC 42149 / RIB 40) (Yellow koji mold)

Member: Molybdopterin synthase catalytic subunit, gene cnxH, UniProt Q2U4W2, EC 2.8.1.12
  2 [molybdopterin-synthase sulfur-carrier protein]-C-terminal-Gly-aminoethanethioate + cyclic pyranopterin phosphate + H2O = molybdopterin + 2 [molybdopterin-synthase sulfur-carrier protein]-C-terminal Gly-Gly + 2 H(+) [RHEA:26333]
  Location: Cytoplasm
  Evidence for the pathway: by sequence model
Member: Molybdenum cofactor sulfurase, gene hxB, UniProt Q2UH11, EC 2.8.1.9
  Mo-molybdopterin + L-cysteine + AH2 = thio-Mo-molybdopterin + L-alanine + A + H2O [RHEA:42636]
  Cofactors: pyridoxal 5'-phosphate
  Evidence for the pathway: by similarity
Member: Adenylyltransferase and sulfurtransferase uba4, gene uba4, UniProt Q2TWN3, EC 2.7.7.80, 2.8.1.11
  [molybdopterin-synthase sulfur-carrier protein]-C-terminal Gly-Gly + ATP + H(+) = [molybdopterin-synthase sulfur-carrier protein]-C-terminal Gly-Gly-AMP + diphosphate [RHEA:43616]
  [molybdopterin-synthase sulfur-carrier protein]-C-terminal Gly-Gly-AMP + S-sulfanyl-L-cysteinyl-[cysteine desulfurase] + AH2 = [molybdopterin-synthase sulfur-carrier protein]-C-terminal-Gly-aminoethanethioate + L-cysteinyl-[cysteine desulfurase] + A + AMP + 2 H(+) [RHEA:48612]
  Cofactors: Zn(2+)
  Location: Cytoplasm, cytosol
  Evidence for the pathway: by sequence model

Pathway: molybdopterin biosynthesis (cofactor biosynthesis) in Aspergillus oryzae (strain ATCC 42149 / RIB 40) (Yellow koji mold).
